Candidate Homo sapiens genes, from OCR of the figure and alias matching: MT-CO2, XBP1, ATF4

Caption: Signaling pathways for neuroprotective effects of nicotine: Nicotine’s “outside–in” neuroprotective mechanism is its activation of surface nAChR, leading to Ca2⁺ influx and the upregulation of FGF-2 expression; nAChR activation also prevents neurodegeneration through mechanisms involving the activation of pro-survival signaling factors such as the PI3K, AKT, and Bcl proteins in the brain. Nicotine can increase the enhancement of nerve growth factor induced by α4β2-nAChR; in astrocytes cultured in vitro, the activation of α7-nAChR leads to the COX-2-dependent production of PGE2, thereby exerting neuroprotective effects. Nicotine’s “inside–out” neuroprotective mechanism involves its activity as a molecular chaperone of nAChR in cells, which can modulate protein kinase R-like ER-localized eukaryotic initiation factor 2α kinase (PERK)-activating transcription factor 4 (ATF4) and inositol-requiring enzyme 1 (IRE1)-X-box binding protein 1 (XBP1), thereby altering ER stress/the unfolded protein response (UPR), leading to transcriptional changes and neuroprotection
Paper: Potential Protective Effects of Pungent Flavor Components in Neurodegenerative Diseases. Fangxin Guo, et al. Molecules. 2024 Dec;29(23). PMC11643850, F4
Pathway figure: Protective Effects of Pungent Flavor Components in Neurodegenerative Diseases
